Caption: Schematic representation of central carbon metabolism and L-tryptophan biosynthesis pathway with the marked point of entry for shikimic acid. Depicted are the metabolites glucose-6-phosphate (G6P), fructose 1,6-bisphosphate (FBP), glyceraldehyde 3-phosphate (GAP), 3-phospho-D-glycerate (3PG), phosphoenolpyruvate (PEP), pyruvate (PYR), 3-phosphohydroxypyruvate (3PHP), O-phospho-L-serine (L-PSer) and L-serine (L-ser) from glycolysis and glycerol metabolism (GLYC & GLYK), 6-phosphoglucono-1,5-lactone (6PG), ribulose 5-phosphate (Ru5P), xylulose 5-phosphate (X5P), ribose 5-phosphate (R5P), sedoheptulose 7-phosphate (S7P), erythrose 4-phosphate (E4P), fructose 6-phosphate (F6P) and 5-phospho-alpha-D-ribose 1-diphosphate (PRPP) from pentose-phosphate-pathway (PPP), Acetyl-Coa (AcCoA) from citric acid cycle (TCA), chorismate (CHOR), 3-dehydroquinate (3DHQ), 3-dehydroshikimate (3DHS), shikimate (SHIK) and chorismate (CHOR) from chorismate biosynthesis pathway (CHOR) as well as anthranilate (ANTH), N-(5-phospho-D-ribosyl)anthranilate (PRAN), 1-(2-Carboxyphenylamino)-1-deoxy-D-ribulose 5-phosphate (CDRP), 3-Indolyl-glycerol 3-phosphate (IGP), indole (IND) and L-tryptophan (L-trp) from L-tryptophan biosynthesis pathway (L-trp). Relevant genes are denoted in a white font with grey background
Paper: Metabolic control analysis of L-tryptophan producing Escherichia coli applying targeted perturbation with shikimate. Kristin Schoppel, et al. Bioprocess Biosyst Eng. 2021;44(12):2591-2613. PMC8536597, F1
Pathway figure: Metabolic control analysis of L-tryptophan producing Escherichia coli applying targeted perturbation with shikimate
